MIBiG BGC0003165: streptothricin BD-12

Organism: Streptomyces luteocolor BD-12 (NCBI taxon 285500)
Biosynthetic class: NRPS, Type III; saccharide (glycosyltransferase BAU50936.1 (evidence: Knock-out construct [doi:10.1002/anie.201412190]))
Locus: LC122485.1, positions 904-32965. Evidence linking the locus to the compound: Heterologous expression [doi:10.1128/AEM.00725-16]
Annotation: completeness complete, quality high, entry pending.

Compounds
- streptothricin BD-12: SMILES CN(C1C(O)[C@@H](OC(N)=O)C(CO)OC1\N=C1/NC2C(N1)C(=O)N(C)C[C@H]2O)C(=O)CNC=N; structure evidence: MS/MS [doi:10.1128/aem.00725-16]

Genes, in cluster order
- BAU50925.1: N-formimidoyl fortimicin A synthase. predicted role: biosynthetic, additional; domains DAO
- BAU50926.1: hydrolase. predicted role: biosynthetic, additional; domains Abhydrolase_6, PF00561
- BAU50927.1: ABC transporter. predicted role: transport
- BAU50928.1: ABC transporter. predicted role: transport
- BAU50929.1: peptidase
- BAU50930.1: methyltransferase
- BAU50931.1: hypothetical protein
- BAU50932.1: regulatory protein. predicted role: regulatory
- BAU50933.1: regulatory protein
- BAU50934.1: carbamoyl transferase. predicted role: biosynthetic, additional; domains Carbam_trans_N
- BAU50935.1: FemAX protein
- BAU50936.1: glycosyl transferase. predicted role: biosynthetic, additional; domains Glycos_transf_2
- BAU50937.1: methyltransferase. predicted role: biosynthetic, additional
- BAU50938.1: carbamoyl-phosphate synthetase. predicted role: biosynthetic, additional; domains ATP-grasp_3, Dala_Dala_lig_C
- BAU50939.1: deacetylase. predicted role: biosynthetic, additional; domains PIG-L
- BAU50940.1: oxidoreductase. predicted role: biosynthetic, additional; domain order NAD_binding_4
- BAU50941.1: oxidoreductase. predicted role: biosynthetic, additional
- BAU50942.1: acyltransferase
- BAU50943.1: L-arginine hydroxylase. predicted role: biosynthetic, additional; domain order TauD
- BAU50944.1: nonribosomal peptide synthetase. predicted role: biosynthetic; domain order AMP-binding - PCP
- BAU50945.1: aminotransferase. predicted role: biosynthetic, additional; domain order Aminotran_1_2
- BAU50946.1: macrolide phosphotransferase. predicted role: biosynthetic, additional; domains APH
- BAU50947.1: serine dehydratase
- BAU50948.1: serine hydroxymethyltransferase. predicted role: biosynthetic, additional; domain order Aminotran_1_2
- BAU50949.1: glycine cleavage system protein H
- BAU50950.1: glycine cleavage system protein T

References: doi:10.1128/AEM.00725-16, doi:10.1002/anie.201412190, doi:10.1128/aem.00725-16